Menaquinone biosynthesis in Ralstonia nicotianae (strain ATCC BAA-1114 / GMI1000) (Ralstonia solanacearum)

Class: Quinol/quinone metabolism

Sub-pathway: menaquinol from 1,4-dihydroxy-2-naphthoate
Step 2 of 2: Ubiquinone/menaquinone biosynthesis C-methyltransferase UbiE, gene ubiE (RSc0458), UniProt Q8Y278, EC 2.1.1.163, 2.1.1.201
  a 2-demethylmenaquinol + S-adenosyl-L-methionine = a menaquinol + S-adenosyl-L-homocysteine + H(+) [RHEA:42640]
  a 2-methoxy-6-(all-trans-polyprenyl)benzene-1,4-diol + S-adenosyl-L-methionine = a 5-methoxy-2-methyl-3-(all-trans-polyprenyl)benzene-1,4-diol + S-adenosyl-L-homocysteine + H(+) [RHEA:28286]
  Function: Methyltransferase required for the conversion of demethylmenaquinol (DMKH2) to menaquinol (MKH2) and the conversion of 2-polyprenyl-6-methoxy-1,4-benzoquinol (DDMQH2) to 2-polyprenyl-3-methyl-6-methoxy-1,4-benzoquinol (DMQH2).
  Evidence for the pathway: by sequence model
